Relations of Homo sapiens LINC01821 in Comparative Toxicogenomics Database, through Pathway Commons

LINC01821 is affected by Aflatoxin B2 alpha [PMID 30157460].